MNXR120929: reaction in the MetaNetX namespace

Reaction: 5'-deoxyadenosine (MNXM1103313) + (31R)-8,12-diethyl-71-hydroxybacteriochlorophyllide c (MNXM163619) + H(+) (MNXM1) + L-methionine (MNXM738804) = S-adenosyl-L-methionine (MNXM1363767) + (31R)-8,12-diethylbacteriochlorophyllide c (MNXM163620) + H2O (WATER)
Mass and charge balanced.
Compounds:
- 5'-deoxyadenosine (MNXM1103313; chebi:17319), C10H13N5O3, charge 0, SMILES C[C@H]1O[C@@H](N2C=NC3=C2N=CN=C3N)[C@H](O)[C@@H]1O
- (31R)-8,12-diethyl-71-hydroxybacteriochlorophyllide c (MNXM163619; metacycM:CPD-18874), C35H36MgN4O5, charge -2, SMILES CCC1=C(CO)C2=CC3=C([C@@H](C)O)C(C)=C4C(C)=C5[C@@H](C)[C@H](CCC(=O)[O-])C6=N5~[Mg]5(N7C(=CC1=N2~5)C(CC)=C1C(=O)[CH-]C6=C17)N34
- H(+) (MNXM1; mnx:PROTON), H, charge 1, SMILES [H+]
- L-methionine (MNXM738804; chebi:57844), C5H11NO2S, charge 0, SMILES CSCC[C@H]([NH3+])C(=O)[O-]
- S-adenosyl-L-methionine (MNXM1363767; chebi:59789), C15H23N6O5S, charge 1, SMILES C[S+](CC[C@H]([NH3+])C(=O)[O-])C[C@H]1O[C@@H](N2C=NC3=C2N=CN=C3N)[C@H](O)[C@@H]1O
- (31R)-8,12-diethylbacteriochlorophyllide c (MNXM163620; metacycM:CPD-18860), C35H36MgN4O4, charge -2, SMILES CCC1=C(C)C2=CC3=C([C@@H](C)O)C(C)=C4C(C)=C5[C@@H](C)[C@H](CCC(=O)[O-])C6=N5~[Mg]5(N7C(=CC1=N2~5)C(CC)=C1C(=O)[CH-]C6=C17)N34
- H2O (WATER; mnx:WATER), H2O, charge 0, SMILES [H]O[H]

The same reaction in each source database:
- MetaCyc RXN-17457: S-adenosyl-L-methionine + (31R)-8,12-diethylbacteriochlorophyllide c + H2O => (31R)-8,12-diethyl-71-hydroxybacteriochlorophyllide c + 5'-deoxyadenosine + L-methionine + H+
